EC 3.2.1.52: beta-N-acetylhexosaminidase (BRENDA) (part 8 of 23)
Reaction: hydrolysis of terminal non-reducing N-acetyl-D-hexosamine residues in N-acetyl-beta-D-hexosaminides

Inhibitors (-) (continued):
- 2-[2-[3-[(2-acetamido-beta-D-glucopyranosyl)thio]propylamino]ethyl]-1H-benzo[de]isoquinoline-1,3(2H)-dione; Homo sapiens [Shen 2018]
- 2-[2-[5-[(2-acetamido-beta-D-glucopyranosyl)thio]pentylamino]ethyl]-1H-benzo[de]isoquinoline-1,3(2H)-dione; Homo sapiens [Shen 2018]
- 2-[2-[6-[(2-acetamido-beta-D-glucopyranosyl)thio]hexylamino]ethyl]-1H-benzo[de]isoquinoline-1,3(2H)-dione; Homo sapiens [Shen 2018]
- 2-[3-[(2-acetamido-beta-D-glucopyranosyl)thio]propyl]-1H-benzo[de]isoquinoline-1,3(2H)-dione; Homo sapiens [Shen 2018]
- 2-[3-[2-[(2-acetamido-beta-D-glucopyranosyl)thio]ethylamino]propyl]-1H-benzo[de]isoquinoline-1,3(2H)-dione; Homo sapiens [Shen 2018]
- 2-[3-[3-[(2-acetamido-beta-D-glucopyranosyl)thio]propylamino]propyl]-1H-benzo[de]isoquinoline-1,3(2H)-dione; Homo sapiens [Shen 2018]
- 2-[3-[5-[(2-acetamido-beta-D-glucopyranosyl)thio]pentylamino]propyl]-1H-benzo[de]isoquinoline-1,3(2H)-dione; Homo sapiens [Shen 2018]
- 2-[3-[6-[(2-acetamido-beta-D-glucopyranosyl)thio]hexylamino]propyl]-1H-benzo[de]isoquinoline-1,3(2H)-dione; Homo sapiens [Shen 2018]
- 2-[4-[(2-acetamido-beta-D-glucopyranosyl)thio]butyl]-1H-benzo[de]isoquinoline-1,3(2H)-dione; Homo sapiens [Shen 2018]
- 2-[4-[2-[(2-acetamido-beta-D-glucopyranosyl)thio]ethylamino]butyl]-1H-benzo[de]isoquinoline-1,3(2H)-dione; Homo sapiens [Shen 2018]
- 2-[4-[3-[(2-acetamido-beta-D-glucopyranosyl)thio]propylamino]butyl]-1H-benzo[de]isoquinoline-1,3(2H)-dione; Homo sapiens [Shen 2018]
- 2-[4-[5-[(2-acetamido-beta-D-glucopyranosyl)thio]pentylamino]butyl]-1H-benzo[de]isoquinoline-1,3(2H)-dione; Homo sapiens [Shen 2018]
- 2-[4-[6-[(2-acetamido-beta-D-glucopyranosyl)thio]hexylamino]butyl]-1H-benzo[de]isoquinoline-1,3(2H)-dione; Homo sapiens [Shen 2018]
- 2-[5-[(2-acetamido-beta-D-glucopyranosyl)thio]pentyl]-1H-benzo[de]isoquinoline-1,3(2H)-dione; Homo sapiens [Shen 2018]
- 2-[6-[(2-acetamido-beta-D-glucopyranosyl)thio]hexyl]-1H-benzo[de]isoquinoline-1,3(2H)-dione; Homo sapiens [Shen 2018]
- 2-[[1-[(2-acetamido-beta-D-glucopyranosylthiomethyl)-1H-1,2,3-triazol-4-yl]methyl]-1H-benzo[de]isoquinoline-1,3(2H)-dione (17.9% inhibition at 0.1 mM); Ostrinia furnacalis [Chen 2018]
- 2-[[1-[2-[(2-acetamido-beta-D-glucopyranosyl)thio]ethyl]-1H-1,2,3-triazol-4-yl]methyl]-1H-benzo[de]isoquinoline-1,3(2H)-dione (84% inhibition at 0.1 mM); Ostrinia furnacalis [Chen 2018]
- 2-[[1-[3-[(2-acetamido-beta-D-glucopyranosyl)thio]propyl]-1H-1,2,3-triazol-4-yl]methyl]-1H-benzo[de]isoquinoline-1,3(2H)-dione (81.6% inhibition at 0.1 mM); Ostrinia furnacalis [Chen 2018]
- 2-[[1-[4-[(2-acetamido-beta-D-glucopyranosyl)thio]butyl]-1H-1,2,3-triazol-4-yl]methyl]-1H-benzo[de]isoquinoline-1,3(2H)-dione (89.9% inhibition at 0.1 mM); Ostrinia furnacalis [Chen 2018]
- 2-[[1-[5-[(2-acetamido-beta-D-glucopyranosyl)thio]pentyl]-1H-1,2,3-triazol-4-yl]methyl]-1H-benzo[de]isoquinoline-1,3(2H)-dione (91.9% inhibition at 0.1 mM); Ostrinia furnacalis [Chen 2018]
- 2-[[1-[6-[(2-acetamido-beta-D-glucopyranosyl)thio]hexyl]-1H-1,2,3-triazol-4-yl]methyl]-1H-benzo[de]isoquinoline-1,3(2H)-dione (93.2% inhibition at 0.1 mM); Ostrinia furnacalis [Chen 2018]
- 2-acetamido-1,2,4-trideoxy-1,4-imino-D-arabinitol (poor inhibitor); Bos taurus, Canavalia sp. [Rountree 2009]
- 2-acetamido-1,2,4-trideoxy-1,4-imino-L-arabinitol; Bos taurus [Rountree 2009]
- 2-acetamido-1,2,4-trideoxy-1,4-imino-L-arabinitol (noncompetitive inhibitor); Canavalia sp. [Rountree 2009]
- 2-acetamido-1,2,4-trideoxy-1,4-imino-L-arabinitol (potent noncompetitive inhibitor); Homo sapiens [Rountree 2009]
- 2-acetamido-1,2,5-trideoxy-1,5-imino-D-glucitol; Homo sapiens [Ho 2010]
- 2-acetamido-1,2-deoxynojirimycin; Bombyx mori [Kokuho 2010]
- 2-acetamido-1,2-dideoxy-1,5-imino-D-glucitol (competitive inhibitor); Homo sapiens [Rountree 2009]
- 2-acetamido-1,2-dideoxynojirimycin; Spodoptera frugiperda [Tomiya 2006]
- 2-acetamido-1,2-dideoxynojirimycin (GlcNAcase suppression improves the N-glycan patterns in S2 cells); Drosophila melanogaster [Kim 2009]
- 2-acetamido-2-deoxy-D-fucono(1-4)lactone; Lupinus luteus [Pocsi 1990b]
- 2-acetamido-2-deoxy-D-galactono(1-4)lactone; Bos taurus, Lupinus luteus [Pokorny 1975, Pocsi 1990b]
- 2-acetamido-2-deoxy-D-galactono(1-4)lactone (complete inhibition with 100 mM); Helicella ericetorum [Calvo 1978]
- 2-acetamido-2-deoxy-D-galactono(1-4)lactone (with 10 mM 75% inhibition); Sus scrofa [Garcia-Alonso 1990]
- 2-acetamido-2-deoxy-D-galactonolactone; Ovis aries [Woollen 1961]
- 2-acetamido-2-deoxy-D-galactose; Tritrichomonas suis [Edwards 1975]
- 2-acetamido-2-deoxy-D-glucose; Tritrichomonas suis [Edwards 1975]
- 2-acetamido-2-deoxy-D-mannono-1,4-lactone; Bos taurus [Pokorny 1975]
- 2-acetamido-2-deoxy-L-arabinono(1-4)lactone; Lupinus luteus [Pocsi 1990b]
- 2-acetamido-2-deoxy-N-([4-[(2,4-dichlorobenzamido)methyl]-1H-1,2,3-triazol-1-yl]acetyl)-beta-D-glucopyranosylamine (54.5% inhibition at 0.1 mM); Ostrinia furnacalis [Dong 2019]
- 2-acetamido-2-deoxy-N-([4-[(2,4-dichlorobenzamido)methyl]-1H-1,2,3-triazol-1-yl]acetyl)-beta-D-glucopyranosylamine (7.0% inhibition at 0.1 mM); Homo sapiens [Dong 2019]
- 2-acetamido-2-deoxy-N-([4-[(2,6-dichlorobenzamido)methyl]-1H-1,2,3-triazol-1-yl]acetyl)-beta-D-glucopyranosylamine (2.7% inhibition at 0.1 mM); Homo sapiens [Dong 2019]
- 2-acetamido-2-deoxy-N-([4-[(2,6-dichlorobenzamido)methyl]-1H-1,2,3-triazol-1-yl]acetyl)-beta-D-glucopyranosylamine (23.5% inhibition at 0.1 mM); Ostrinia furnacalis [Dong 2019]
- 2-acetamido-2-deoxy-N-([4-[(2-fluorobenzamido)methyl]-1H-1,2,3-triazol-1-yl]acetyl)-beta-D-glucopyranosylamine (19.9% inhibition at 0.1 mM); Ostrinia furnacalis [Dong 2019]
- 2-acetamido-2-deoxy-N-([4-[(2-fluorobenzamido)methyl]-1H-1,2,3-triazol-1-yl]acetyl)-beta-D-glucopyranosylamine (2.4% inhibition at 0.1 mM); Homo sapiens [Dong 2019]
- 2-acetamido-2-deoxy-N-([4-[(2-hydroxybenzamido)methyl]-1H-1,2,3-triazol-1-yl]acetyl)-beta-D-glucopyranosylamine (0.9% inhibition at 0.1 mM); Homo sapiens [Dong 2019]
- 2-acetamido-2-deoxy-N-([4-[(2-hydroxybenzamido)methyl]-1H-1,2,3-triazol-1-yl]acetyl)-beta-D-glucopyranosylamine (19.3% inhibition at 0.1 mM); Ostrinia furnacalis [Dong 2019]
- 2-acetamido-2-deoxy-N-([4-[(2-methoxybenzamido)methyl]-1H-1,2,3-triazol-1-yl]acetyl)-alpha-D-glucopyranosylamine (19.5% inhibition at 0.1 mM); Homo sapiens [Dong 2019]
- 2-acetamido-2-deoxy-N-([4-[(2-methoxybenzamido)methyl]-1H-1,2,3-triazol-1-yl]acetyl)-alpha-D-glucopyranosylamine (32% inhibition at 0.1 mM); Ostrinia furnacalis [Dong 2019]
- 2-acetamido-2-deoxy-N-([4-[(2-nitrobenzamido)methyl]-1H-1,2,3-triazol-1-yl]acetyl)-beta-D-glucopyranosylamine (13.9% inhibition at 0.1 mM); Homo sapiens [Dong 2019]
- 2-acetamido-2-deoxy-N-([4-[(2-nitrobenzamido)methyl]-1H-1,2,3-triazol-1-yl]acetyl)-beta-D-glucopyranosylamine (21% inhibition at 0.1 mM); Ostrinia furnacalis [Dong 2019]
- 2-acetamido-2-deoxy-N-([4-[(3-fluorobenzamido)methyl]-1H-1,2,3-triazol-1-yl]acetyl)-beta-D-glucopyranosylamine (19.8% inhibition at 0.1 mM); Ostrinia furnacalis [Dong 2019]
- 2-acetamido-2-deoxy-N-([4-[(3-fluorobenzamido)methyl]-1H-1,2,3-triazol-1-yl]acetyl)-beta-D-glucopyranosylamine (3.3% inhibition at 0.1 mM); Homo sapiens [Dong 2019]
- 2-acetamido-2-deoxy-N-([4-[(3-hydroxybenzamido)methyl]-1H-1,2,3-triazol-1-yl]acetyl)-beta-D-glucopyranosylamine (17.6% inhibition at 0.1 mM); Ostrinia furnacalis [Dong 2019]
- 2-acetamido-2-deoxy-N-([4-[(3-hydroxybenzamido)methyl]-1H-1,2,3-triazol-1-yl]acetyl)-beta-D-glucopyranosylamine (3.1% inhibition at 0.1 mM); Homo sapiens [Dong 2019]
- 2-acetamido-2-deoxy-N-([4-[(3-methoxybenzamido)methyl]-1H-1,2,3-triazol-1-yl]acetyl)-beta-D-glucopyranosylamine (17.4% inhibition at 0.1 mM); Ostrinia furnacalis [Dong 2019]
- 2-acetamido-2-deoxy-N-([4-[(3-methoxybenzamido)methyl]-1H-1,2,3-triazol-1-yl]acetyl)-beta-D-glucopyranosylamine (18.2% inhibition at 0.1 mM); Homo sapiens [Dong 2019]
- 2-acetamido-2-deoxy-N-([4-[(3-nitrobenzamido)methyl]-1H-1,2,3-triazol-1-yl]acetyl)-beta-D-glucopyranosylamine (10.2% inhibition at 0.1 mM); Homo sapiens [Dong 2019]
- 2-acetamido-2-deoxy-N-([4-[(3-nitrobenzamido)methyl]-1H-1,2,3-triazol-1-yl]acetyl)-beta-D-glucopyranosylamine (24.5% inhibition at 0.1 mM); Ostrinia furnacalis [Dong 2019]
- 2-acetamido-2-deoxy-N-([4-[(4-fluorobenzamido)methyl]-1H-1,2,3-triazol-1-yl]acetyl)-beta-D-glucopyranosylamine (24.3% inhibition at 0.1 mM); Ostrinia furnacalis [Dong 2019]
- 2-acetamido-2-deoxy-N-([4-[(4-fluorobenzamido)methyl]-1H-1,2,3-triazol-1-yl]acetyl)-beta-D-glucopyranosylamine (8.0% inhibition at 0.1 mM); Homo sapiens [Dong 2019]
- 2-acetamido-2-deoxy-N-([4-[(4-methoxybenzamido)methyl]-1H-1,2,3-triazol-1-yl]acetyl)-beta-D-glucopyranosylamine (6.9% inhibition at 0.1 mM); Homo sapiens [Dong 2019]
- 2-acetamido-2-deoxy-N-([4-[(4-nitrobenzamido)methyl]-1H-1,2,3-triazol-1-yl]acetyl)-beta-D-glucopyranosylamine (16.2% inhibition at 0.1 mM); Homo sapiens [Dong 2019]
- 2-acetamido-2-deoxy-N-([4-[(4-nitrobenzamido)methyl]-1H-1,2,3-triazol-1-yl]acetyl)-beta-D-glucopyranosylamine (17.8% inhibition at 0.1 mM); Ostrinia furnacalis [Dong 2019]
- 2-acetamido-2-deoxy-N-[(4-[[2-(trifluoromethyl)benzamido]methyl]-1H-1,2,3-triazol-1-yl)acetyl]-beta-D-glucopyranosylamine (11.1% inhibition at 0.1 mM); Homo sapiens [Dong 2019]
- 2-acetamido-2-deoxy-N-[(4-[[2-(trifluoromethyl)benzamido]methyl]-1H-1,2,3-triazol-1-yl)acetyl]-beta-D-glucopyranosylamine (22.6% inhibition at 0.1 mM); Ostrinia furnacalis [Dong 2019]
- 2-acetamido-2-deoxyglucono-1,4-lactone; Triticum aestivum, Bos taurus [Barber 1989, Pokorny 1975]
- 2-acetamido-6-azido-2,6-dideoxy-D-galactono(1-4)lactone; Lupinus luteus [Pocsi 1990b]
- 2-acetamido-N-([4-[(2-amino-3-methylbenzamido)methyl]-1H-1,2,3-triazol-1-yl]acetyl)-2-deoxy-beta-D-glucopyranosylamine (13.6% inhibition at 0.1 mM); Ostrinia furnacalis [Dong 2019]
- 2-acetamido-N-([4-[(2-amino-3-methylbenzamido)methyl]-1H-1,2,3-triazol-1-yl]acetyl)-2-deoxy-beta-D-glucopyranosylamine (17.8% inhibition at 0.1 mM); Homo sapiens [Dong 2019]
- 2-acetamido-N-([4-[(2-aminobenzamido)methyl]-1H-1,2,3-triazol-1-yl]acetyl)-2-deoxy-beta-D-glucopyranosylamine (5.1% inhibition at 0.1 mM); Homo sapiens [Dong 2019]
- 2-acetamido-N-([4-[(2-chlorobenzamido)methyl]-1H-1,2,3-triazol-1-yl]acetyl)-2-deoxy-beta-D-glucopyranosylamine (3.8% inhibition at 0.1 mM); Homo sapiens [Dong 2019]
- 2-acetamido-N-([4-[(2-chlorobenzamido)methyl]-1H-1,2,3-triazol-1-yl]acetyl)-2-deoxy-beta-D-glucopyranosylamine (9.8% inhibition at 0.1 mM); Ostrinia furnacalis [Dong 2019]
- 2-acetamido-N-([4-[(3-aminobenzamido)methyl]-1H-1,2,3-triazol-1-yl]acetyl)-2-deoxy-beta-D-glucopyranosylamine (10.9% inhibition at 0.1 mM); Homo sapiens [Dong 2019]
- 2-acetamido-N-([4-[(3-aminobenzamido)methyl]-1H-1,2,3-triazol-1-yl]acetyl)-2-deoxy-beta-D-glucopyranosylamine (16.6% inhibition at 0.1 mM); Ostrinia furnacalis [Dong 2019]
- 2-acetamido-N-([4-[(3-chlorobenzamido)methyl]-1H-1,2,3-triazol-1-yl]acetyl)-2-deoxy-beta-D-glucopyranosylamine (13.8% inhibition at 0.1 mM); Homo sapiens [Dong 2019]
- 2-acetamido-N-([4-[(3-chlorobenzamido)methyl]-1H-1,2,3-triazol-1-yl]acetyl)-2-deoxy-beta-D-glucopyranosylamine (15.7% inhibition at 0.1 mM); Ostrinia furnacalis [Dong 2019]
- 2-acetamido-N-([4-[(4-aminobenzamido)methyl]-1H-1,2,3-triazol-1-yl]acetyl)-2-deoxy-beta-D-glucopyranosylamine (13.5% inhibition at 0.1 mM); Homo sapiens [Dong 2019]
- 2-acetamido-N-([4-[(4-chlorobenzamido)methyl]-1H-1,2,3-triazol-1-yl]acetyl)-2-deoxy-beta-D-glucopyranosylamine (23% inhibition at 0.1 mM); Homo sapiens [Dong 2019]
- 2-acetamido-N-([4-[(4-chlorobenzamido)methyl]-1H-1,2,3-triazol-1-yl]acetyl)-2-deoxy-beta-D-glucopyranosylamine (23.4% inhibition at 0.1 mM); Ostrinia furnacalis [Dong 2019]
- 2-acetamido-N-[(4-[[([1,1'-biphenyl]-2-carbonyl)amino]methyl]-1H-1,2,3-triazol-1-yl)acetyl]-2-deoxy-beta-D-glucopyranosylamine (28.5% inhibition at 0.1 mM); Homo sapiens [Dong 2019]
- 2-acetamido-N-[(4-[[([1,1'-biphenyl]-3-carbonyl)amino]methyl]-1H-1,2,3-triazol-1-yl)acetyl]-2-deoxy-beta-D-glucopyranosylamine (44.1% inhibition at 0.1 mM); Ostrinia furnacalis [Dong 2019]
- 2-acetamido-N-[(4-[[([1,1'-biphenyl]-3-carbonyl)amino]methyl]-1H-1,2,3-triazol-1-yl)acetyl]-2-deoxy-beta-D-glucopyranosylamine (6.6% inhibition at 0.1 mM); Homo sapiens [Dong 2019]
- 2-acetamido-N-[(4-[[([1,1'-biphenyl]-4-carbonyl)amino]methyl]-1H-1,2,3-triazol-1-yl)acetyl]-2-deoxy-beta-D-glucopyranosylamine (17.6% inhibition at 0.1 mM); Ostrinia furnacalis [Dong 2019]
- 2-acetamido-N-[(4-[[([1,1'-biphenyl]-4-carbonyl)amino]methyl]-1H-1,2,3-triazol-1-yl)acetyl]-2-deoxy-beta-D-glucopyranosylamine (26.2% inhibition at 0.1 mM); Homo sapiens [Dong 2019]
- 2-acetamido-N-[(4-[[4-chloro-2-(propan-2-yl)benzamido]methyl]-1H-1,2,3-triazol-1-yl)acetyl]-2-deoxy-beta-D-glucopyranosylamine (31.1% inhibition at 0.1 mM); Ostrinia furnacalis [Dong 2019]
- 2-acetamido-N-[(4-[[4-chloro-2-(propan-2-yl)benzamido]methyl]-1H-1,2,3-triazol-1-yl)acetyl]-2-deoxy-beta-D-glucopyranosylamine (9.2% inhibition at 0.1 mM); Homo sapiens [Dong 2019]
- 2-amino-1H-benzo[de]isoquinoline-1,3(2H)-dione (28.1% inhibition at 0.1 mM); Ostrinia furnacalis [Chen 2018]
- 2-amino-4-ethyl-5-(4-(trifluoromethyl)phenyl)pyrimidine; Homo sapiens [Tropak 2015]
- 2-amino-4-ethyl-5-(4-chlorophenyl)pyrimidine; Homo sapiens [Tropak 2015]
- 2-amino-6-(methoxymethyl)pyrimidin-4-ol; Homo sapiens [Tropak 2007a, Tropak 2007b]
- 2-amino-6-ethyl-5-(4-chlorophenyl)pyrimidin-4(3H)-one; Homo sapiens [Tropak 2015]
- 2-deoxy-2-(trimethylammonio)-beta-D-glucopyranosyl-(1->4)-2-(acetylamino)-2-deoxy-beta-D-glucopyranosyl-(1->4)-2-(acetylamino)-2-deoxy-beta-D-glucopyranosyl-(1->4)-2-(acetylamino)-2-deoxy-D-glucopyranose (natural selective inhibitor, contains 3 GlcNAc residues); Ostrinia furnacalis, Streptomyces plicatus [Yang 2011]
- 2-deoxy-2-acetamido-D-glucono(1-5)lactone; Cupiennius salei, Bacillus sp. (in: Bacteria) [Mommsen 1980, Berkeley 1973]
- 2-hydroxy-3-phenyl-4H-pyrimido[2,1-b][1,3]benzothiazol-4-one; Homo sapiens [Tropak 2007a]
- 2-trimethylammonium-2-deoxy-beta-D-glucopyranosyl-(1,4)-2-acetamino-2-deoxy-beta-D-glucopyranosyl-(1,4)-2-acetamino-2-deoxy-beta-D-glucopyranosyl-(1,4)-2-acetamino-2-deoxy-beta-D-glucopyranosyl-(1,4)-2-acetamino-2-deoxy-D-glucopyranose; Ostrinia furnacalis, Streptomyces plicatus [Yang 2011]
- 2-trimethylammonium-2-deoxy-beta-D-glucopyranosyl-(1,4)-2-acetamino-2-deoxy-beta-D-glucopyranosyl-(1,4)-2-acetamino-2-deoxy-D-glucopyranose; Ostrinia furnacalis, Streptomyces plicatus [Yang 2011]
- 3,5-bis(4-fluorophenyl)-1-phenyl-4,5-dihydro-1H-pyrazole; Homo sapiens [Tropak 2007a]
- 3-[2-(benzyloxy)-5-fluorophenyl]-5-(4-tert-butylphenyl)-1-(2,4-dichlorophenyl)-4,5-dihydro-1H-pyrazole; Homo sapiens [Tropak 2007a]
- 3-methoxy-1-(3,4,5-trimethoxyphenyl)-9,10-dihydrophenanthrene-2-carbonitrile; Homo sapiens [Tropak 2007a]
- 4,5-dihydronaphtho[1,2-b]thiophene-2-carbohydrazide; Homo sapiens [Tropak 2007a]
- 4-[(E)-2-phenylvinyl]benzaldehyde O-(anilinocarbonyl)oxime; Homo sapiens [Tropak 2007a]
- 4-[4-(phenylethynyl)phenyl]-N-[4-(trifluoromethoxy)phenyl]butanamide; Homo sapiens [Tropak 2007a]
- 4-ethyl-5-[4-(trifluoromethyl)phenyl]pyrimidine; Homo sapiens [Tropak 2015]
- 4-hydroxy-3-(methylthio)-N'-[(1E)-2-thienylmethylene]-4,5,6,7-tetrahydro-2-benzothiophene-1-carbohydrazide; Homo sapiens [Tropak 2007a]
- 4-nitrophenyl 2-acetamido-2-deoxy-beta-D-galactopyranoside (substrate inhibition, competitive); Penicillium oxalicum [Ryslava 2011]
- 4-nitrophenyl 2-acetamido-2-deoxy-beta-D-glucopyranoside (substrate inhibition, noncompetitive); Penicillium oxalicum [Ryslava 2011]
- 5-(3,5-dimethylphenyl)-6-ethylpyrimidine-2,4-diamine; Homo sapiens [Tropak 2015]
- 5-(3-nitrophenyl)-2-furaldehyde N-(3-fluorophenyl)thiosemicarbazone; Homo sapiens [Tropak 2007a]
- 5-(4-chloro-1-methyl-1H-pyrazol-3-yl)-4,5-dihydro-1,3,4-thiadiazole-2-thiol; Homo sapiens [Tropak 2007a]
- 5-(4-chlorophenyl)-6-butylpyrimidine-2,4-diamine; Homo sapiens [Tropak 2015]
- 5-(4-chlorophenyl)-6-ethylpyrimidine-2,4-diamine; Homo sapiens [Shen 2018]
- 5-(4-chlorophenyl)-6-isopropylpyrimidine-2,4-diamine; Homo sapiens [Tropak 2015]
- 5-(4-chlorophenyl)-6-methylpyrimidine-2,4-diamine; Homo sapiens [Tropak 2015]
- 5-(4-chlorophenyl)-6-propylpyrimidine-2,4-diamine; Homo sapiens [Tropak 2015]
- 6-(aminomethyl)-5-(4-chlorophenyl)pyrimidine-2,4-diamine; Homo sapiens [Tropak 2015]
- 6-(dimethylamino)-2-(2-([(5-methyl-1,3,4-thiadiazol-2-yl)methyl]amino)ethyl)-1H-benzo[de]isoquinoline-1,3(2H)-dione (95.9% inhibition at 0.1 mM); Ostrinia furnacalis [Yang 2018]
- 6-ethyl-5-(4-(trifluoromethyl)phenyl)pyrimidine-2,4-diamine; Homo sapiens [Tropak 2015]
- 6-ethyl-5-(4-methoxyphenyl)pyrimidine-2,4-diamine; Homo sapiens [Tropak 2015]
- 6-ethyl-5-(m-tolyl)pyrimidine-2,4-diamine; Homo sapiens [Tropak 2015]
- 6-ethyl-5-(o-tolyl)pyrimidine-2,4-diamine; Homo sapiens [Tropak 2015]
- 6-ethyl-5-(p-tolyl)pyrimidine-2,4-diamine; Homo sapiens [Tropak 2015]
- 6-ethyl-5-phenylpyrimidine-2,4-diamine; Homo sapiens [Tropak 2015]
- 7-diazonaphthalene-1,3-disulfonic acid (extract: 45% of activity remains); Mycobacterium leprae [Wheeler 1982]
- acetamide (inhibits hydrolysis of p-nitrophenyl-beta-2-acetamido-2-deoxy-D-galactopyranoside); Triticum aestivum [Barber 1989]
- acetamide (with 10 mM 70% of activity remains); Canavalia ensiformis [Li 1970]
- acetate; Bipolaris sorokiniana, Bos taurus [Geimba 1998, Khar 1977]
- acetate (80% inhibition with 66 mM); Homo sapiens [Stirling 1972]
- acetate (concentration of 1 mM causes 30% inhibition); Turbatrix aceti [Bedi 1984]
- acetate (highest activity in phosphaute buffer and McIlvaine buffer. Activity in K-acetate buffer and K-acetate buffer is reduced to about 60%); Oryza sativa [Jin 2002]
- acetate (inhibits N-acetylhexosaminidase); Bos taurus, Rattus norvegicus [Frohwein 1967]
- acetate (inhibits hydrolysis of p-nitrophenyl-beta-2-acetamido-2-deoxy-D-galactopyranoside); Triticum aestivum [Barber 1989]
- acetate (with 0.02 M 49% of activity remains); Homo sapiens [Verpoorte 1974]
- acetate (with 30 mM 39.8% of liver enzyme type S, 71.4% of brain enzyme type S, 33.3-39.4% of liver enzyme type A and 30.6-38.2% of liver enzyme type B remains); Homo sapiens [Potier 1979]
- acetate (with 50 mM 45% of activity remains); Armadillo officinalis [Wheeler 1982]
- Ag+; Triticum aestivum, Glycine max, Bos taurus [Barber 1989, Gers-Barlag 1988, Khar 1977, Verpoorte 1972]
- Ag+ (0.01 mM cause 30% inhibition, 2 mM cause 100% inhibition); Bacillus sp. (in: Bacteria) [Berkeley 1973]
- Ag+ (0.25 mM, significant inhibition); Carica papaya [Chen 2011]
- Ag+ (1 and 2 mM cause 70 and 92% inhibition respectively); Oryctolagus cuniculus [Farooqui 1980]
- Ag+ (1 mM, about 50% inhibition); Trichomonas vaginalis [Sanon 2001]
- Ag+ (10 mM, 30% loss of activity); Aeromonas sp. [Lien 2007]
- Ag+ (100 mM); Aspergillus niger [Jones 1980]
- Ag+ (25% residual activity at 1 mM); Streptomyces alfalfae [Lv 2019]
- Ag+ (all 4 forms); Trigonella foenum-graecum [Bouquelet 1978]
- Ag+ (complete inactivation with 0.1 mM); Canavalia ensiformis [Li 1970]
- Ag+ (completely inactivates all 3 enzyme forms in colonic mucosa); Rattus norvegicus [Mian 1979]
- Ag+ (concentration of 2 mM causes 70.9% inhibition); Mizuhopecten yessoensis [Sakai 1993]
- Ag+ (enzyme incubated before addition of substrate: with 0.0025 mM 18% of activity remains); Homo sapiens [Verpoorte 1974]
- Ag+ (inhibits N-acetylhexosaminidase, -galactosaminidase and -glucosaminidase); Bos taurus, Rattus norvegicus [Frohwein 1967]
- Ag+ (minor isozyme: 2% of activity remains with 5 mM, major isozyme: 38% of activity remains with 2 mM); Dictyostelium discoideum [Dimond 1974]
- Ag+ (with 0.1 mM 63% of activity remains); Halocynthia roretzi [Uda 1983]
- Ag+ (with 1 mM 43% of N-acetylgalactosaminidase and 59% of N-acetylglucosaminidase activity remains); Trichoderma harzianum [Koga 1991]
- Ag+ (with 7 mM 5% of activity remains); Styela plicata [Shigeta 1982]
- AgNO3 (0.1 mM, complete inhibition); Oryza sativa [Jin 2002]
- AgNO3 (1 mM final concentration); Trichomonas vaginalis [Sanon 2005]
- AgNO3 (5 mM, 93% inhibition); Zea mays [Oikawa 2003]
- AlCl3 (1 mM, 24% inhibition); Trichoderma harzianum [Lisboa De Marco 2004]
- AlCl3 (10 mM, 20% inhibition); Oryza sativa [Jin 2002]
- allyl ((1-(2-((2-acetamido-2-deoxy-beta-D-glucopyrano-syl)amino)-2-oxoethyl)-1H-1,2,3-triazol-4-yl)methyl)carbamate (16.4% inhibition at 0.1 mM); Homo sapiens [Dong 2019]
- allyl ((1-(2-((2-acetamido-2-deoxy-beta-D-glucopyrano-syl)amino)-2-oxoethyl)-1H-1,2,3-triazol-4-yl)methyl)carbamate (25.7% inhibition at 0.1 mM); Ostrinia furnacalis [Dong 2019]
- antibodies (inhibit about 90% of in vitro activity); Rhipicephalus microplus [Del Pino 1999]
- ascorbate (only in presence of Cu2+); Homo sapiens [Verpoorte 1974]
- Ba2+ (10 mM, 30% loss of activity); Aeromonas sp. [Lien 2007]
- Ba2+ (with 10 mM 85% of activity remains); Canavalia ensiformis [Li 1970]
- beta-D-GalNAc-(1->4)beta-D-GlcNAc; Aspergillus versicolor [Bojarova 2019]
- beta-mercaptoethanol (with 2 mM hydrolysis of p-nitrophenyl-beta-2-acetamido-2-deoxy-D-glucopyranoside is reduced to 22%, hydrolysis of p-nitrophenyl-beta-2-acetamido-2-deoxy-D-galactopyranoside to 20%); Acremonium persicinum [Eriquez 1979]
- Ca2+; Bacillus sp. (in: Bacteria) [Berkeley 1973]
- Ca2+ (1 M and more cause 100% inhibition); Bacillus sp. (in: Bacteria) [Ortiz 1972]
- Ca2+ (1 mM, 16% inhibition of isoenzyme II, slight activation of isoenzyme I); Capsicum annuum [Jagadeesh 2002]
- Ca2+ (100 mM); Aspergillus niger [Jones 1980]
- Ca2+ (37% inhibition at 1 mM, 73% at 50 mM); Lactococcus lactis [Nguyen 2012]
- Ca2+ (92% residual activity at 1 mM); Streptomyces alfalfae [Lv 2019]
- Ca2+ (slight inhibition at 5 mM); Paenibacillus sp. TS12 [Sumida 2009]
- Ca2+ (with 0.03 mM 42.9% of activity remains); Bombyx mori [Koga 1986]
- Ca2+ about 80% residual activity at 1 mM; Nilaparvata lugens [Zhang 2017]
- CaCl2 (1 mM, 13% inhibition); Stachybotrys elegans [Taylor 2002]
- CaCl2 (1 mM, 30% inhibition); Trichoderma harzianum [Lisboa De Marco 2004]
- Cd2+ (14%, 20% and 67% inhibition with 0.01 mM, 2 mM and 10 mM); Tremella fuciformis [Sone 1978]
- Cd2+ (2 mM cause 41% inhibition, 10 mM cause 59% inhibition); Bacillus sp. (in: Bacteria) [Berkeley 1973]
- Cd2+ (about 85% residual activity at 10 mM); Palaemon carinicauda [Sun 2018]
- Cd2+ (with 2 mM hydrolysis of p-nitrophenyl-beta-2-acetamido-2-deoxy-D-glucopyranoside is reduced to 41%, hydrolysis of p-nitrophenyl-beta-2-acetamido-2-deoxy-D-galactopyranoside to 38%); Acremonium persicinum [Eriquez 1979]
- Cd2+ about 85% residual activity at 1 mM; Nilaparvata lugens [Zhang 2017]
- cellobiose; Vibrio furnissii [Keyhani 1996]
- chitobiose (concentration of 10 mM causes 25% inhibition); Geobacillus stearothermophilus [Sakai 1994]
- Chloramine T (0.1 mM, complete inhibition); Oryza sativa [Jin 2002]
- Co2+ (10 mM cause 37% inhibition); Bacillus sp. (in: Bacteria) [Berkeley 1973]
- Co2+ about 90% residual activity at 1 mM; Nilaparvata lugens [Zhang 2017]
- CoCl2 (1 mM, 15% inhibition); Stachybotrys elegans [Taylor 2002]
- CoCl2 (1 mM, complete inhibition); Trichoderma harzianum [Lisboa De Marco 2004]
- conduritol beta-epoxide; Saccharolobus solfataricus [Ferrara 2014]
- Cu2+; Triticum aestivum [Barber 1989]

References:
[Wheeler 1982] Wheeler, P.R.; Bharadwaj, V.P.; Gregory, D. N-Acetyl-beta-glucosaminidase, beta-glucuronidase and acid phosphatase in Mycobacterium leprae (1982), J. Gen. Microbiol., 128, 1063-1071.
[Sone 1978] Sone, Y.; Misaki, A. Purification and characterization of beta-D-mannosidase and beta-N-acetyl-D-hexosaminidase of Tremella fuciformis (1978), J. Biochem., 83, 1135-1144.
[Frohwein 1967] Frohwein, Y.Z.; Gatt, S. Isolation of beta-N-acetylhexosaminidase, beta-N-acetylglucosaminidase, and beta-N-acetylgalactosaminidase from calf brain (1967), Biochemistry, 6, 2775-2782.
[Mommsen 1980] Mommsen, T.P. Chitinase and beta-N-acetylglucosaminidase from the digestive fluid of the spider, Cupiennius salei (1980), Biochim. Biophys. Acta, 612, 361-372.
[Barber 1989] Barber, M.S.; Ride, J.P. Purification and properties of a wheat leaf N-acetyl-beta-D-hexosaminidase (1989), Plant Sci., 60, 163-172.
[Gers-Barlag 1988] Gers-Barlag, H.; Bartz, I.; Ruediger, H. beta-N-Acetylhexosaminidase from soybean (1988), Phytochemistry, 27, 3739-3741.
[Uda 1983] Uda, Y.; Itoh, T. Purification and characterization of beta-N-acetylhexosaminidase from the ascidian, Halocynthia roretzi (1983), J. Biochem., 93, 847-855.
[Shigeta 1982] Shigeta, S.; Matsuda, A.; Oka, S. Purification and characterization of a beta-N-acetylhexosaminidase of sea-squirt (1982), J. Biochem., 92, 163-172.
[Farooqui 1980] Farooqui, A.A.; Srivastava, P.N. Isolation of beta-N-acetylhexosaminidase from rabbit semen and its role in fertilization (1980), Biochem. J., 191, 827-834.
[Potier 1979] Potier, M.; Teitelbaum, J.; Melancon, S.B.; Dallaire, L. Purification and some properties of liver and brain beta-N-acetyl-hexosaminidase S (1979), Biochim. Biophys. Acta, 566, 80-87.
[Eriquez 1979] Eriquez, L.A.; Pisano, M.A. Purification and characterization of an extracellular beta-N-acetylhexosaminidase from Paecilomyces persicinus (1979), J. Bacteriol., 137, 620-626.
[Mian 1979] Mian, N.; Herries, D.G.; Cowen, D.M.; Batte, E.A. The multiple forms and kinetic properties of the N-acetyl-beta-D-hexosaminidases from colonic tumours and mucosa of rats treated with 1,2-dimethylhydrazine (1979), Biochem. J., 177, 319-330.
[Calvo 1978] Calvo, P.; Reglero, A.; Cabezas, J.A. Purification and properties of beta-N-acetylhexosaminidase from the mollusc Helicella ericetorum Muller (1978), Biochem. J., 175, 743-750.
[Bouquelet 1978] Bouquelet, S.; Spik, G. Properties of four molecular forms of N-acetyl-beta-D-hexosaminidase isolated from germinating seeds of fenugreek (Trigonella foenum graecum) (1978), Eur. J. Biochem., 84, 551-559.
[Edwards 1975] Edwards, R.G.; Thomas, P.; Westwood, J.H. The purification and properties of a beta-N-acetylhexosaminidase from Trichomonas foetus (1975), Biochem. J., 151, 145-148.
[Pokorny 1975] Pokorny, M.; Glaudemans, P.J. Purification of N-acetyl beta-D-hexosaminidase from bull epididymis by affinity chromatography (1975), FEBS Lett., 50, 66-69.
[Li 1970] Li, S.C.; Li, Y.T. Studies on the glycosidases of jack bean meal, III. Crystallisation and properties of beta-N-acetylhexosaminidase (1970), J. Biol. Chem., 245, 5153-5160.
[Del Pino 1999] Del Pino, F.B.; Brandelli, A.; Termignoni, C.; Gonzales, J.C.; Henriques, J.A.P.; Dewes, H. Purification and characterization of beta-N-acetylhexosaminidase from bovine tick Boophilus microplus (Ixodide) larvae (1999), Comp. Biochem. Physiol. B, 123, 193-200.
[Koga 1991] Koga, K.; Iwamoto, Y.; Sakamoto, H.; Hatano, K.; Sano, M.; Kato, I. Purification and characterization of beta-N-acetylhexosaminidase from Trichoderma harzianum (1991), Agric. Biol. Chem., 55, 2817-2823.
[Keyhani 1996] Keyhani, N.O.; Roseman, S. The chitin catabolic cascade in the marine bacterium Vibrio furnissii: Molecular cloning, isolation, and characterization of a periplasmic beta-N-acetylhexosaminidase (1996), J. Biol. Chem., 271, 33425-33432.
[Garcia-Alonso 1990] Garcia-Alonso, J.; Reglero, A.; Cabezas, J.A. Purification and properties of beta-N-acetylhexosaminidase A from pig brain (1990), Int. J. Biochem., 22, 645-651.
[Geimba 1998] Geimba, M.P.; Riffel, A.; Brandelli, A. Purification and characterization of beta-N-acetylhexosaminidase from the phytopathogenic fungus Bipolaris sorokiniana (1998), J. Appl. Microbiol., 85, 708-714.
[Sakai 1993] Sakai, T.; Nakanishi, Y.; Kato, I. Purification and characterization of beta-N-acetyl-D-hexosaminidase from the mid-gut gland of scallop (Patinopecten yessoensis) (1993), Biosci. Biotechnol. Biochem., 57, 965-968.
[Sakai 1994] Sakai, K.; Narihara, M.; Kasama, Y.; Wakayama, M.; Moriguchi, M. Purification and characterization of thermostable beta-N-acetylhexosaminidase of Bacillus stearothermophilus CH-4 isolated from chitin-containing compost (1994), Appl. Environ. Microbiol., 60, 2911-2915.
[Pocsi 1990b] Pocsi, I.; Kiss, L.; Zsoldos-Madi, V.; Pinter, I. Studies on the N-acetyl-beta-D-hexosaminidase B from germinating Lupinus luteus L. seeds: II. Mechanism and inhibition with some 2-acetamido-2-deoxyaldono(1-4)lactones (1990), Biochim. Biophys. Acta, 1039, 119-122.
[Koga 1986] Koga, D.; Nakashima, M.; Matsukara, T.; Kimura, S.; Ide, A. Purification and properties of beta-N-acetyl-D-glucosaminidase from alimentary canal of the silkworm, Bombyx mori (1986), Agric. Biol. Chem., 50, 2357-2368.
[Bedi 1984] Bedi, G.S.; Shah, R.H.; Bahl, O.P. Studies on Turbatrix aceti beta-N-acetylglucosaminidase. 1.Purification and physicochemical characterization (1984), Arch. Biochem. Biophys., 233, 237-250.
[Jones 1980] Jones, C.S.; Kosman, D.J. Purification, properties, kinetics, and mechanism of beta-N-acetylglucosaminidase from Aspergillus niger (1980), J. Biol. Chem., 255, 11861-11869.
[Khar 1977] Khar, A.; Anand, S.R. Studies on the glycosidases of semen. Purification and properties of beta-N-acetylglucosaminidase from bull sperm (1977), Biochim. Biophys. Acta, 483, 141-151.
[Dimond 1974] Dimond, R.L.; Loomis, W.F. Vegetative isozyme of N-acetylglucosaminidase in Dictyostelium discoideum (1974), J. Biol. Chem., 249, 5628-5632.
[Verpoorte 1974] Verpoorte, J.A. Isolation and characterization of the major beta-N-acetyl-D-glucosaminidase from human plasma (1974), Biochemistry, 13, 793-799.
[Berkeley 1973] Berkeley, R.C.W.; Brewer, S.J.; Ortiz, J.M.; Gillespie, J.B. An exo-beta-N-acetylglucosaminidase from Bacillus subtilis B. Characterization (1973), Biochim. Biophys. Acta, 309, 157-168.
[Ortiz 1972] Ortiz, J.M.; Gillespie, J.B.; Berkeley, R.C.W. An exo-beta-N-acetylglucosaminidase from Bacillus subtilis B. Extraction and purification (1972), Biochim. Biophys. Acta, 289, 174-186.
[Verpoorte 1972] Verpoorte, J.A. Purification of two beta-N-acetyl-D-glucosaminidases from beef spleen (1972), J. Biol. Chem., 247, 4787-4793.
[Stirling 1972] Stirling, J.L. Separation and characterization of N-acetyl-beta-glucosaminidases A and P from maternal serum (1972), Biochim. Biophys. Acta, 271, 154-162.
[Woollen 1961] Woollen, J.W.; Heymorth, R.; Walker, P.G. Studies on glucosaminidases. 3. Testicular N-acetyl-beta-D-glucosaminidase and N-acetyl-beta-D-galactosaminidase (1961), Biochem. J., 78, 111-116.
[Lisboa De Marco 2004] Lisboa De Marco, J.; Valadares-Inglis, M.C.; Felix, C.R. Purification and characterization of an N-acetylglucosaminidase produced by a Trichoderma harzianum strain which controls Crinipellis perniciosa (2004), Appl. Microbiol. Biotechnol., 64, 70-75.
[Taylor 2002] Taylor, G.; Jabaji-Hare, S.; Charest, P.M.; Khan, W. Purification and characterization of an extracellular exochitinase, beta-N-acetylhexosaminidase, from the fungal mycoparasite Stachybotrys elegans (2002), Can. J. Microbiol., 48, 311-319.
[Sanon 2001] Sanon, A.; Lawrence, F.; Bories, C.; Loiseau, P.M. Purification of N-acetyl-beta-D-hexosaminidase from Trichomonas vaginalis (2001), Exp. Parasitol., 97, 169-172.
[Jin 2002] Jin, Y.L.; Jo, Y.Y.; Kim, K.Y.; Shim, J.H.; Kim, Y.W.; Park, R.D. Purification and characterization of beta-N-acetylhexosaminidase from rice seeds (2002), J. Biochem. Mol. Biol., 35, 313-319.
[Oikawa 2003] Oikawa, A.; Itoh, E.; Ishihara, A.; Iwamura, H. Purification and characterization of beta-N-acetylhexosaminidase from maize seedlings (2003), J. Plant Physiol., 160, 991-999.
[Jagadeesh 2002] Jagadeesh, B.H.; Prabha, T.N. beta-Hexosaminidase, an enzyme from ripening bell capsicum (Capsicum annuum var variata) (2002), Phytochemistry, 61, 295-300.
[Sanon 2005] Sanon, A.; Tournaire-Arellano, C.; El Hage, S.Y.; Bories, C.; Caujolle, R.; Loiseau, P.M. N-acetyl-beta-D-hexosaminidase from Trichomonas vaginalis: substrate specificity and activity of inhibitors (2005), Biomed. Pharmacother., 59, 245-248.
[Tomiya 2006] Tomiya, N.; Narang, S.; Park, J.; Abdul-Rahman, B.; Choi, O.; Singh, S.; Hiratake, J.; Sakata, S.; Betenbaugh, M.J.; Palter, K.B.; Lee, Y.C. Purification, characterization, and cloning of a spodoptera frugiperda SF9 beta-N-acetylhexosaminidase that hydrolyzes terminal N-acetylglucosamine on N-glycan core (2006), J. Biol. Chem., 281, 19545-19560.
[Lien 2007] Lien, T.S.; Yu, S.T.; Wu, S.T.; Too, J.R. Induction and purification of a thermophilic chitinase produced by Aeromonas sp. DYU-Too7 using glucosamine (2007), Biotechnol. Bioprocess Eng., 12, 610-617.
[Tropak 2007a] Tropak, M.B.; Blanchard, J.E.; Withers, S.G.; Brown, E.D.; Mahuran, D. High-throughput screening for human lysosomal beta-N-acetyl hexosaminidase inhibitors acting as pharmacological chaperones (2007), Chem. Biol., 14, 153-164.
[Tropak 2007b] Tropak, M.B.; Mahuran, D. Lending a helping hand, screening chemical libraries for compounds that enhance beta-hexosaminidase A activity in GM2 gangliosidosis cells (2007), FEBS J., 274, 4951-4961.
[Rountree 2009] Rountree, J.S.; Butters, T.D.; Wormald, M.R.; Boomkamp, S.D.; Dwek, R.A.; Asano, N.; Ikeda, K.; Evinson, E.L.; Nash, R.J.; Fleet, G.W. Design, synthesis, and biological evaluation of enantiomeric beta-N-acetylhexosaminidase inhibitors LABNAc and DABNAc as potential agents against Tay-Sachs and Sandhoff disease (2009), ChemMedChem, 4, 378-392.
[Kim 2009] Kim, Y.K.; Kim, K.R.; Kang, D.G.; Jang, S.Y.; Kim, Y.H.; Cha, H.J. Suppression of beta-N-acetylglucosaminidase in the N-glycosylation pathway for complex glycoprotein formation in Drosophila S2 cells (2009), Glycobiology, 19, 301-308.
[Ho 2010] Ho, C.W.; Popat, S.D.; Liu, T.W.; Tsai, K.C.; Ho, M.J.; Chen, W.H.; Yang, A.S.; Lin, C.H. Development of GlcNAc-inspired iminocyclitiols as potent and selective N-acetyl-beta-hexosaminidase inhibitors (2010), Chem. Biol., 5, 489-497.
[Kokuho 2010] Kokuho, T.; Yasukochi, Y.; Watanabe, S.; Inumaru, S. Molecular cloning and expression profile analysis of a novel beta-D-N-acetylhexosaminidase of domestic silkworm (Bombyx mori) (2010), Genes Cells, 15, 525-536.
[Sumida 2009] Sumida, T.; Ishii, R.; Yanagisawa, T.; Yokoyama, S.; Ito, M. Molecular cloning and crystal structural analysis of a novel beta-N-acetylhexosaminidase from Paenibacillus sp. TS12 capable of degrading glycosphingolipids (2009), J. Mol. Biol., 392, 87-99.
[Yang 2011] Yang, Y.; Liu, T.; Yang, Y.; Wu, Q.; Yang, Q.; Yu, B. Synthesis, evaluation, and mechanism of N,N,N-trimethyl-D-glucosamine-(1-4)-chitooligosaccharides as selective inhibitors of glycosyl hydrolase family 20 beta-N-acetyl-D-hexosaminidases (2011), ChemBioChem, 12, 457-467.
[Ryslava 2011] Ryslava, H.; Kalendova, A.; Doubnerova, V.; Skocdopol, P.; Kumar, V.; Kukacka, Z.; Pompach, P.; Vanek, O.; Slamova, K.; Bojarova, P.; Kulik, N.; Ettrich, R.; Kren, V.; Bezouska, K. Enzymatic characterization and molecular modeling of an evolutionarily interesting fungal beta-N-acetylhexosaminidase (2011), FEBS J., 278, 2469-2484.
[Chen 2011] Chen, L.; Chung, Y.; Chang, Y.; Chang, C. Characterisation of a ?-N-acetylhexosaminidase from a commercial papaya latex preparation (2011), Food Chem., 124, 1404-1410.
[Ferrara 2014] Ferrara, M.C.; Cobucci-Ponzano, B.; Carpentieri, A.; Henrissat, B.; Rossi, M.; Amoresano, A.; Moracci, M. The identification and molecular characterization of the first archaeal bifunctional exo-beta-glucosidase/N-acetyl-beta-glucosaminidase demonstrate that family GH116 is made of three functionally distinct subfamilies (2014), Biochim. Biophys. Acta, 1840, 367-377.
[Nguyen 2012] Nguyen, H.A.; Nguyen, T.H.; K?en, V.; Eijsink, V.G.; Haltrich, D.; Peterbauer, C.K. Heterologous expression and characterization of an N-acetyl-beta-D-hexosaminidase from Lactococcus lactis ssp. lactis IL1403 (2012), J. Agric. Food Chem., 60, 3275-3281.
[Bojarova 2019] Bojarova, P.; Kulik, N.; Slamova, K.; Hubalek, M.; Kotik, M.; Cvacka, J.; Pelantova, H.; Kren, V. Selective beta-N-acetylhexosaminidase from Aspergillus versicolor-a tool for producing bioactive carbohydrates (2019), Appl. Microbiol. Biotechnol., 103, 1737-1753 .
[Chen 2018] Chen, W.; Shen, S.; Dong, L.; Zhang, J.; Yang, Q. Selective inhibition of beta-N-acetylhexosaminidases by thioglycosyl-naphthalimide hybrid molecules (2018), Bioorg. Med. Chem., 26, 394-400 .
[Yang 2018] Yang, H.; Liu, T.; Qi, H.; Huang, Z.; Hao, Z.; Ying, J.; Yang, Q.; Qian, X. Design and synthesis of thiazolylhydrazone derivatives as inhibitors of chitinolytic N-acetyl-beta-D-hexosaminidase (2018), Bioorg. Med. Chem., 26, 5420-5426 .
[Dong 2019] Dong, L.; Shen, S.; Chen, W.; Lu, H.; Xu, D.; Jin, S.; Yang, Q.; Zhang, J. Glycosyl triazoles as novel insect beta-N-acetylhexosaminidase OfHex1 inhibitors Design, synthesis, molecular docking and MD simulations (2019), Bioorg. Med. Chem., 27, 2315-2322 .
[Sun 2018] Sun, Y.; Zhang, J.; Xiang, J. Molecular characterization and function of beta-N-acetylglucosaminidase from ridgetail white prawn Exopalaemon carinicauda (2018), Gene, 648, 12-20 .
[Zhang 2017] Zhang, Y.; Ji, J.; Zhao, X.; Jin, R.; Li, J.; Wan, H. Expression, purification and enzymatic properties of a beta-N-acetylhexosaminidase from brown planthopper, Nilaparvata lugens (2017), J. Asia Pac. Entomol., 20, 1340-1343 .
[Lv 2019] Lv, C.; Gu, T.; Xu, K.; Gu, J.; Li, L.; Liu, X.; Zhang, A.; Gao, S.; Li, W.; Zhao, G. Biochemical characterization of a beta-N-acetylhexosaminidase from Streptomyces alfalfae and its application in the production of N-acetyl-D-glucosamine (2019), J. Biosci. Bioeng., 128, 135-141 .
[Shen 2018] Shen, S.; Chen, W.; Dong, L.; Yang, Q.; Lu, H.; Zhang, J. Design and synthesis of naphthalimide group-bearing thioglycosides as novel beta-N-acetylhexosaminidases inhibitors (2018), J. Enzyme Inhib. Med. Chem., 33, 445-452 .
[Tropak 2015] Tropak, M.B.; Zhang, J.; Yonekawa, S.; Rigat, B.A.; Aulakh, V.S.; Smith, M.R.; Hwang, H.J.; Ciufolini, M.A.; Mahuran, D.J. Pyrimethamine derivatives insight into binding mechanism and improved enhancement of mutant beta-N-acetylhexosaminidase activity (2015), J. Med. Chem., 58, 4483-4493 .